Pathway figure: Reductive activation of aristolochic acid I [8-methoxy-6-nitro-phenanthro-(3,4-d)-1,3-dioxolo-5-carboxylic acid, AAI; R = OCH3] and II [6-nitro-phenanthro-(3,4-d)-1,3-dioxolo-5-carboxylic acid, AAII; R = H] leading to formation of DNA adducts
Paper: DNA Adducts Formed by Aristolochic Acid Are Unique Biomarkers of Exposure and Explain the Initiation Phase of Upper Urothelial Cancer. Marie Stiborová, et al. Int J Mol Sci. 2017 Oct;18(10):2144. PMC5666826, Figure 2

Caption: Reductive activation of aristolochic acid I [8-methoxy-6-nitro-phenanthro-(3,4-d)-1,3-dioxolo-5-carboxylic acid, AAI; R = OCH3] and II [6-nitro-phenanthro-(3,4-d)-1,3-dioxolo-5-carboxylic acid, AAII; R = H] leading to formation of DNA adducts. 7-(deoxyadenosin-N6-yl)aristolactam I or II (dA-AAI or dA-AAII), 7-(deoxyguanosin-N2-yl)aristolactam I or II (dG-AAI or dG-AAII). ?, possible pathway.
